Reaction catalysed:
- 5,6-dihydrouracil + NAD(+) = uracil + NADH + H(+)
- 5,6-dihydrothymine + NAD(+) = thymine + NADH + H(+)
Rhea reactions: 5,6-dihydrouracil + NAD(+) = uracil + NADH + H(+) (RHEA:20189); 5,6-dihydrothymine + NAD(+) = thymine + NADH + H(+) (RHEA:28791)
Cofactors recorded on its proteins: [4Fe-4S] cluster (3)

Swiss-Prot proteins (7 in 4 organisms):
- Escherichia coli (strain K12): preA (P25889), preT (P76440)
- Escherichia coli O157:H7: preA (Q8X643), preT (Q8X645)
- Salmonella typhi: preT (Q8Z5A6)
- Salmonella typhimurium (strain LT2 / SGSC1412 / ATCC 700720): preA (Q8ZNL7), preT (Q8ZNL8)

This is EC 1.3.1.1, dihydrouracil dehydrogenase (NAD(+)).
Class: Oxidoreductases (EC 1.-.-.-) > Acting on the CH-CH group of donors (EC 1.3.-.-) > With NAD(+) or NADP(+) as acceptor (EC 1.3.1.-)
Comments:
- The enzyme was originally discovered in the uracil-fermenting bacterium, Clostridium uracilicum, which utilizes uracil and thymine as nitrogen and carbon sources for growth.
- Since then the enzyme was found in additional organisms including Alcaligenes eutrophus, Pseudomonas strains and Escherichia coli.
